Receptor: Jaml
Organism: Mus musculus
Protein name: Junctional adhesion molecule-like

Ligands in cell-cell communication lists:
Cd320 (CD320 antigen): listed by OmniPath ligrecextra; PMID 32589946
Cxadr (Coxsackievirus and adenovirus receptor homolog): listed by Baccin 2020; membrane ligand; curators' verdict: correct; PMID 15800062